Organism: Xenopus laevis
Source: iPTMnet
Note: the organism is that of the substrates

Substrates (phosphorylation sites) (2):
- mcm2.L (minichromosome maintenance complex component 2 L homeolog): S92 (RLIMS-P); PMID 15448142
- cep63.L (centrosomal protein 63kDa L homeolog): S560 (UniProt); PMID 19182792

Enzyme: atr
